Exchange and demand reactions in Corynebacterium glutamicum ATCC 13032
Subsystem of iCBG21FR (BioModels MODEL2102050001), a genome-scale metabolic model of Corynebacterium glutamicum ATCC 13032. It holds 186 reactions.

Boundary reactions, extracellular space, both ways: D-Glucose; H2O; H+; Chloride; Phosphate; Ammonium; Fe3+; Potassium; Calcium; Magnesium; Mn2+; Zinc; Cu2+; O2; Fe2+; Sulfate; Urea; Biotin; Sodium; Nickel; 3,4-Dihydroxybenzoate.
Boundary reactions, extracellular space, leaves the system: 2-Phosphoglycolate; L-Leucine; 3-Methylbutanoic acid; L-alanine-D-glutamate-meso-2,6-diaminoheptanedioate; L-Alanine; L-alanine-D-glutamate-meso-2,6-diaminoheptanedioate-D-alanine; 5-Dehydro-D-gluconate; 5-Methylthio-D-ribose; L-Arabinose; L Arabinitol; 4-Aminobutanoate; Acetoacetate; N-Acetyl-D-glucosamine; Choline; N-Acetyl-D-mannosamine; R Acetoin; Acetyl-cystine-bimane; Adenine; 2-Oxoglutarate; L-Malate; D-Alanyl-D-alanine; D-Alanine; L-Glutamine; Glycine; L-Serine; L-Threonine; L-Arginine; Cys-Gly; Maltose; Maltotriose; Starch n=1200 repeat units (300 repeat units amylose, 900 repeat units amylopectin, corresponds to potatoe starch); Amylose (n=300 repeat units, alpha-1,4-glc); N-Acetyl-D-glucosamine(anhydrous)N-Acetylmuramic acid; D Arabinose; L-Lysine; Ornithine; L-Aspartate; Arsenite; Arsenate; L-Proline; Beta-Alanine; Cellobiose; Methanol; Alpha Methyl D glucoside; Beta Methylglucoside; Bimane; Butanesulfonate; Butanesulfonate; Butyrate (n-C4:0); Benzoate; Citrate; Co2+; Succinate; CO2; L-Carnitine; Cu+; L-Glutamate; Cytidine; Diacetyl; Decanoate (n-C10:0); Dodecanoate (n-C12:0); 2-Dehydro-3-deoxy-D-gluconate; Deoxyribose; D-Serine; Hexadecenoate (n-C16:1); Octadecanoate (n-C18:0); Tetradecanoate (n-C14:0); Ethanolamine; Ethanesulfonate; Ethanesulfonate; Enterochelin; Fe-enterobactin; D-Fructose; Fumarate; D-Glucosamine; D-Gluconate; D Gluconate; Glycerol 3-phosphate; Glycine betaine; Glycolate; Glycogen (n=1500 repeat units) (glc alpha 1,4/6 glc); Guanine; Hydrogen sulfide; Protoheme; Hexanesulfonate; L-Histidine; 4-Hydroxyphenylacetate; Hypoxanthine; Hexanoate (n-C6:0); Taurine; Isocitrate; L-Idonate; L-Isoleucine; Myo-Inositol; Isethionic acid; Isethionate; Lactose; L-Lactate; Maltoheptaose; Maltohexaose; Maltopentaose; Maltotetraose; D-Mannose; Two linked disacharide pentapeptide murein units (uncrosslinked, middle of chain); Two disacharide linked murein units, pentapeptide crosslinked tetrapeptide (A2pm->D-ala) (middle of chain); Two disacharide linked murein units, pentapeptide corsslinked tripeptide (A2pm->A2pm) (middle of chain); Three linked disacharide pentapeptide murein units (uncrosslinked, middle of chain); Three disacharide linked murein units (pentapeptide crosslinked tetrapeptide (A2pm->D-ala) tetrapeptide corsslinked tetrapeptide (A2pm->D-ala)) (middle of chain); L-Methionine; Undecaprenyl-diphospho-N-acetylmuramoyl-(N-acetylglucosamine)-L-ala-D-glu-meso-2,6-diaminopimeloyl-D-ala-D-ala; Undecaprenyl diphosphate; Methanesulfonate; UMP; Nitrate; Nitric oxide; Uridine; Undecaprenyl diphosphate galactose-rhamnose-mannose-abequose-acetyl; Octanoate (n-C8:0); Phenylacetic acid; Phenol; (R)-Pantothenate; Propionate (n-C3:0); L-Prolinylglycine; Putrescine; Urate; L-Valine; Raffinose; Ribitol; Spermidine; D-Ribose; Salmochelin-S4-Fe-III; Salmochelin-S4; Shikimate; Sulfite; Sulfur; Sucrose; Sulfoacetate; Sulfoacetate; Tetrathionate; Thiamin; Trimethylamine; Trimethylamine N-oxide; Trehalose; Thiosulfate; Tetradecenoate (n-C14:1); Uracil; Vanillin; Vanillate; Xanthine; D-Xylose.
Boundary reactions, extracellular space, leaves the system: Acetate; L-Asparagine; L-Cysteine; Formate; D-Galactose; L-Homoserine; Nitrite; L-Homoserine; L-Tryptophan; L-Tyrosine; Pyruvate.
Boundary reactions, cytosol, leaves the system: 4-Hydroxy-benzyl alcohol; 5'-deoxyribose; Lipoate (protein bound); Siroheme.